MNXR132587: trypanothione synthase

Reaction: Enzyme-Glutathione-Phosphate-Spermidine complex (MNXM163373) = Enzyme-Glutathionylspermidine complex (MNXM163374)
Not balanced or not checked.
Compounds:
- Enzyme-Glutathione-Phosphate-Spermidine complex (MNXM163373; sabiorkM:29795)
- Enzyme-Glutathionylspermidine complex (MNXM163374; sabiorkM:29802)
EC numbers: 6.3.1.9 (trypanothione synthase)

The same reaction in each source database:
- SABIO-RK 14059: Enzyme-Glutathione-Phosphate-Spermidine complex = Enzyme-Glutathionylspermidine complex
